# References for The Small Mitochondrial Integral Membrane Protein (SMIM) Family (TC 1.A.124)

Checchetto, V. and I. Szabo. (2018). Novel Channels of the Outer Membrane of Mitochondria: Recent Discoveries Change Our View. Bioessays 40: e1700232.